Relations of Homo sapiens TRIP12 in Comparative Toxicogenomics Database, through Pathway Commons
This database curates links between chemicals and genes. Its gene-to-gene pairs are inferred by rule, often only because both genes are linked to the same chemical, so the cited papers may not show a direct effect.

TRIP12 has its state changed by AQP7 [PMID 11972053, 32406909]; AQP9 [PMID 11972053, 19341753, 32406909]; AS3MT [PMID 28537708, 32406909]; CTSL [PMID 23968587, 32406909]; GSTO1 [PMID 16930657, 32406909]; PNP [PMID 12928150, 19248796, 32406909]; SLCO1B1 [PMID 16479312, 32406909].
TRIP12 is affected by 2,2',4,4'-Tetrabromodiphenyl ether [PMID 31675489]; 2,4,6-tribromophenol [PMID 31675489]; 2,4-dibromophenyl 2,4,6-tribromophenyl ether [PMID 31675489]; 3,3',5,5'-tetrabromobisphenol A [PMID 31675489]; Arsenic Trioxide [PMID 20458559]; FR900359 [PMID 37730182]; Lactic Acid [PMID 30851411]; Resveratrol [PMID 23557933]; aflatoxin B1 [PMID 30157460]; all-trans-retinoic acid [PMID 33167477]; aristolochic acid A [PMID 33212167]; arsenite(3-) [PMID 23974009, 32406909]; benzo[a]pyrene [PMID 27901495]; benzo[a]pyrene diol epoxide I [PMID 19150397, 26238291]; benzo[e]pyrene [PMID 30157460]; bisphenol A [PMID 25047013, 29027980, 30816183, 31601247, 34186270]; butane-2,3-dione [PMID 34031698]; caffeine [PMID 35688186]; coumarin [PMID 35688186]; cyclosporin A [PMID 25562108]; fulvestrant [PMID 31601247]; hydrogen peroxide [PMID 21179406]; ivermectin [PMID 32959892]; methapyrilene [PMID 30157460]; methylparaben [PMID 31745603].
TRIP12 is affected by quercetin [PMID 21632981, 35688186]; ribonucleotide; sunitinib [PMID 31533062]; temozolomide [PMID 31758290]; valproic acid [PMID 23179753, 25979313, 29154799].
TRIP12 is in a complex with G3BP1.